MNXR150139: R08074

Reaction: D-ribose (MNXM1108051) + Dihydrozeatin (MNXM1371433) = Dihydrozeatin riboside (MNXM5720) + H2O (WATER)
Mass and charge balanced.

The same reaction in each source database:
- KEGG R08074: Dihydrozeatin riboside + H2O <=> Dihydrozeatin + D-Ribose
- ModelSEED rxn07863 (R08074): H2O + Dihydrozeatin riboside = D-Ribose + Dihydrozeatin
